Pathway figure: Characterization of the Bubblegum acyl-CoA synthetase of Microchloropsis gaditana
Paper: Characterization of the Bubblegum acyl-CoA synthetase of Microchloropsis gaditana. Elodie Billey, et al. Plant Physiol. 2021 Mar;185(3):815-835. PMC8133546, F7

Caption: Model for ACSBG role in M. gaditana. The scheme shows the major FAs in major glycerolipid classes, i.e. PC, DGTS, PE, and TAG in the ER, and MGDG in the plastid. Each membrane glycerolipid class is shown as a gray block. TAG is shown in a gray circle. A, De novo synthesis of FAs in the stroma of the plastid. The action of FA synthetase of type II (FAS II) leads to the production of 16:0-ACP, which can be desaturated by a palmitoyl ACP desaturase (PAD) into 16:1-ACP. These acyls can be exported to the cytosol, possibly as FFAs, through the four limiting membranes of the plastid. B, ACSBG phenotype is consistent with a role in the production of 16:1-CoA. Unknown ACS isoforms (ACSx) catalyze the production of 16:0-CoA. C, The 16:1 is incorporated at the sn-2 position of ER lipids via LPAT1 in N. oceanica (). Impairment of ACSBG alters this process. D, The 16:0-CoA is elongated into 18:0-CoA by the action of D0-ELO isoforms, as a committing step in the 16:0-to-20:5 synthesis pathway (). E, VLC-PUFA synthesis, starting with the 18:0-to-18:3 desaturation on PC by the stepwise action of an ERD9FAD, an ERD12FAD, and an ERD6FAD. Since PC accumulates 18 precursors (18:1 and 18:2), we consider that the mutants are likely impaired downstream, at the level of 18:3 elongation, leading therefore to the positioning of ACSBG at the level of 18:3-CoA production, feeding the Δ6-ELO isoform producing 20:3-CoA. Downstream processes, i.e. 20:3-to-20:5 desaturations occurring on DGTS would be consistently impaired, with a decrease in the end-product, 20:5. F, Some 20:3-to-20:5 desaturation processes occurring in DGTS operate also in PE. The slowing down of 20:5 synthesis also occurs in PE. G, As a result, following the mass action law, the slowing down occurring in the 16:0-to-20:5 pathway is expected to lead to an over-accumulation of 16:0-CoA. Excess 16:0-CoA can be stored as TAG, via the DGAT/Kennedy pathway. H, An important assumption for this model is that a positive feedback is exerted on the plastid, exporting most its FAs, and explaining that the omega pathway is activated to provide sufficient 20:5 to plastid glycerolipids to compensate the lack of 16-carbon substrates. AAS, acyl-ACP synthetase; DGAT, DAG acyltransferase; DGTS, diacylglyceryl-N,N,N-trimethylhomoserine; FAD, FA desaturase.
